Organism: Homo sapiens
Type: enzyme
EC: 3.4.19.12
Location: Cell membrane; Cytoplasm; Cytoplasm; Cytoplasm; perinuclear region; Peripheral membrane protein; Cytoplasmic side; cytoskeleton
General function: Involved in proline-rich region binding
Specific function: Protease that specifically cleaves 'Lys-63'-linked polyubiquitin chains. Has endodeubiquitinase activity. Plays an important role in the regulation of pathways leading to NF-kappa-B activation. Contributes to the regulation of cell survival, proliferation and differentiation via its effects on NF-kappa-B activation. Negative regulator of Wnt signaling. Inhibits HDAC6 and thereby promotes acetylation of alpha-tubulin and stabilization of microtubules. Plays a role in the regulation of microtubule dynamics, and thereby contributes to the regulation of cell proliferation, cell polarization, cell migration, and angiogenesis. Required for normal cell cycle progress and normal cytokinesis. Inhibits nuclear translocation of NF-kappa-B. Plays a role in the regulation of inflammation and the innate immune response, via its effects on NF-kappa-B activation. Dispensable for the maturation of intrathymic natural killer cells, but required for the continued survival of immature natural killer cells. Negatively regulates TNFRSF11A signaling and osteoclastogenesis
Domains: CAP_GLY (PF01302), UCH (PF00443)

Associated metabolites:
Water

Gene Ontology:
Component: ribosome; intracellular; macromolecular complex; cell part; ribonucleoprotein complex
Function: structural molecule activity; thiolester hydrolase activity; ubiquitin thiolesterase activity; structural constituent of ribosome; hydrolase activity, acting on ester bonds; catalytic activity; hydrolase activity
Process: ubiquitin-dependent protein catabolic process; modification-dependent protein catabolic process; modification-dependent macromolecule catabolic process; cellular macromolecule catabolic process; macromolecule catabolic process; metabolic process; biosynthetic process; catabolic process; translation; cellular macromolecule biosynthetic process; macromolecule biosynthetic process

References:
PMID 15489334, PMID 17081983, PMID 12168954, PMID 11042152, PMID 10048485, PMID 17495026, PMID 10835629, PMID 12917689, PMID 12917690, PMID 12917691, PMID 14676304, PMID 15870263, PMID 18636086, PMID 18222923, PMID 20194890, PMID 19893491, PMID 20227366, PMID 15341735, PMID 12190880, PMID 12950348, PMID 18313383, PMID 14632188, PMID 16307661, PMID 15854031, PMID 16922728

Protein: Ubiquitin carboxyl-terminal hydrolase CYLD (gene CYLD, UniProt Q9NQC7, HMDBP02433, locus 16q12.1); also called Deubiquitinating enzyme CYLD, Ubiquitin thiolesterase CYLD, Ubiquitin-specific-processing protease CYLD